Causal activity model. Organism: Homo sapiens.

1. UDP-galactose:glucosylceramide beta-1,4-galactosyltransferase activity, enabled by B4GALT5 [mutant phenotype: PMID 24498430]
   UDP-alpha-D-galactose(2-) (located in Golgi lumen) + beta-D-glucosyl-N-acylsphingosine (located in lumenal side of trans-Golgi cisternae membrane) => beta-D-galactosyl-(1->4)-beta-D-glucosyl-(1<->1)-N-acylsphingosine (located in lumenal side of trans-Golgi cisternae membrane) + UDP(3-) (located in Golgi lumen) [PMID 24498430]
   occurs in: lumenal side of trans-Golgi cisternae membrane [PMID 17923531]
   part of: lactosylceramide biosynthetic process [PMID 24498430]
   General: Rhea:31495

2. lactosylceramide alpha-2,3-sialyltransferase activity, enabled by ST3GAL5 [direct assay: PMID 9822625]
   beta-D-galactosyl-(1->4)-beta-D-glucosyl-(1<->1)-N-acylsphingosine (located in lumenal side of trans-Golgi cisternae membrane) + CMP-N-acetyl-beta-neuraminate(2-) (located in lumenal side of trans-Golgi cisternae membrane) => alpha-N-acetylneuraminosyl-(2->3)-beta-D-galactosyl-(1->4)-beta-D-glucosyl-(1<->1')-N-acylsphingosine(1-) (located in lumenal side of trans-Golgi cisternae membrane) + cytidine 5'-monophosphate(2-) (located in Golgi lumen) [PMID 9822625]
   occurs in: lumenal side of trans-Golgi cisternae membrane [PMID 17923531]
   part of: ganglioside biosynthetic process [PMID 9822625]

3. CMP-N-acetylneuraminate transmembrane transporter activity, enabled by SLC35A1 [direct assay: PMID 12682060]
   CMP-N-acetyl-beta-neuraminate(2-) (located in cytosol) + cytidine 5'-monophosphate(2-) (located in cytosol) => CMP-N-acetyl-beta-neuraminate(2-) (located in lumenal side of trans-Golgi cisternae membrane) + cytidine 5'-monophosphate(2-) (located in Golgi lumen) [PMID 12682060]
   occurs in: Golgi trans cisterna membrane [PMID 17923531]
   part of: ganglioside biosynthetic process [PMID 33396746]
   General: Rhea:67724

4. UDP phosphatase activity, enabled by ENTPD4 [direct assay: PMID 9556635]
   UDP(3-) (located in Golgi lumen) => uridine 5'-monophosphate(2-) (located in Golgi lumen) [PMID 9556635]
   occurs in: Golgi membrane [PMID 9556635]
   part of: UDP catabolic process (part of lactosylceramide biosynthetic process) [PMID 9556635]

5. UDP-galactose transmembrane transporter activity, enabled by SLC35A2 [direct assay: PMID 30817854]
   UDP-alpha-D-galactose(2-) (located in cytosol) + uridine 5'-monophosphate(2-) (located in Golgi lumen) => UDP-alpha-D-galactose(2-) (located in Golgi lumen) + uridine 5'-monophosphate(2-) (located in cytosol) [PMID 12682060, PMID 30817854]
   occurs in: Golgi trans cisterna membrane [PMID 17923531]
   part of: lactosylceramide biosynthetic process [PMID 30817854]
   General: RHEA:72703

Gene products: B4GALT5, ENTPD4, SLC35A1, SLC35A2, ST3GAL5

Model: SL biosynthesis: Ganglioside GM3 synthesis in Golgi cisternae (Human)
Comment to reviewer: Reviewed via claude4go jupyter